Apool (MGI:MGI:1915367)
Organism: Mus musculus
Type: Gene Ontology causal activity model

Other statements:
- Apool (located in mitochondrial inner membrane) [PMID 12865426]
- Apool (located in mitochondrion (part of brain)) [PMID 14651853]
- Apool (located in mitochondrion (part of heart)) [PMID 14651853]
- Apool (located in mitochondrion (part of liver)) [PMID 14651853]
- Apool (located in mitochondrion (part of metanephros)) [PMID 14651853]
- Apool (located in mitochondrion) [PMID 18614015]